MNXR191418: ethylnitronate:oxygen 2-oxidoreductase (nitrite-forming)

Reaction: nitrite + FMN + acetaldehyde + H2O = FMNH2 + aci-nitroethane(1-) + 2 H(+) + O2
Mass and charge balanced.
Compounds:
- nitrite (MNXM107; chebi:16301), NO2, charge -1, SMILES O=N[O-]
- FMN (MNXM1364147; chebi:17621), C17H21N4O9P, charge 0, SMILES CC1=C(C)C=C2C(=C1)N=C1C(=O)NC(=O)N=C1N2C[C@H](O)[C@H](O)[C@H](O)COP(=O)(O)O
- acetaldehyde (MNXM75; chebi:15343), C2H4O, charge 0, SMILES CC=O
- H2O (WATER; mnx:WATER), H2O, charge 0, SMILES [H]O[H]
- FMNH2 (MNXM1107623; chebi:57618), C17H21N4O9P, charge -2, SMILES CC1=C(C)C=C2C(=C1)NC1=C(NC(=O)NC1=O)N2C[C@H](O)[C@H](O)[C@H](O)COP(=O)([O-])[O-]
- aci-nitroethane(1-) (MNXM1364199; chebi:55327), C2H4NO2, charge -1, SMILES CC=[N+]([O-])[O-]
- H(+) (MNXM1; mnx:PROTON), H, charge 1, SMILES [H+]
- O2 (MNXM735438; chebi:15379), O2, charge 0, SMILES O=O
EC numbers: 1.13.12.16 (nitronate monooxygenase)

The same reaction in each source database:
- KEGG R00025 (ethylnitronate:oxygen 2-oxidoreductase (nitrite-forming)): Ethylnitronate + Oxygen + Reduced FMN <=> Acetaldehyde + Nitrite + FMN + H2O
